p-Menthane-3,8-diol
KEGG compound C02904
Also called: (-)-3,8-p-Menthanediol

Properties:
  Formula: C10H20O2
  Exact mass: 172.1463
  Mol weight: 172.26

Reactions:
  (-)-Menthol + Oxygen + NADPH + H+ <=> p-Menthane-3,8-diol + NADP+ + H2O (R02178, EC 1.14.13.46)

Classification:
  Lipids > PR  Prenol lipids > PR01 Isoprenoids > PR0102 C10 isoprenoids (monoterpenes) > PR010209 Menthane monoterpenoids
  Phytochemical compounds > Terpenoids > Monoterpenoids (C10) > Cyclic monoterpenes

Cross-references:
  CAS: 91739-72-9
  PubChem: 5831
  LIPIDMAPS: LMPR0102090063
  KNApSAcK: C00000148
  J-GLOBAL: J309.978D
